Pathway figure: Summary of the catalytic cycle of MGL with 4 reaction stages
Paper: Catalytic Roles of Coenzyme Pyridoxal-5′-phosphate (PLP) in PLP-dependent Enzymes: Reaction Pathway for Methionine-γ-lyase-catalyzed L-methionine Depletion. Zhe Li, et al. ACS Catal. ;10(3):2198-2210. PMC7745990, Figure 7

Caption: Summary of the catalytic cycle of MGL with 4 reaction stages. These 4 stages consist of 19 steps in total, and the enzyme returns to its resting state at the end.
